Pathway figure: Effect of BBR on NLRP3 inflammasome pathway and TLR7/NFKB pathway
Paper: Therapeutic Effects of Alkaloids on Influenza: A Systematic Review and Meta-Analysis of Preclinical Studies. Zhaoyuan Gong, et al. Int J Mol Sci. 2025 Mar;26(5). PMC11899224, F10
Automatic matches of the figure's words to Homo sapiens gene names (unchecked): NLRP3, GSDMD, MYD88, TLR7, IL1B

Caption: Effect of BBR on NLRP3 inflammasome pathway and TLR7/NF-κB pathway. The downward arrow represented descent (arrows indicating inhibition end with short vertical line)
